Pathway figure: Signaling pathway for zinc prevention of atherosclerosis in monocytes/macrophages and vascular endothelial cells: a proposed hypothesis
Paper: Discovery of Human Zinc Deficiency: Its Impact on Human Health and Disease. Ananda S. Prasad. Adv Nutr. 2013 Mar;4(2):176-190. PMC3649098, F3
Text mining of the figure suggests these Homo sapiens genes: TF, CRP, IL16, MT-CO2, VCAM1, ICAM1

Caption: Signaling pathway for zinc prevention of atherosclerosis in monocytes/macrophages and vascular endothelial cells: a proposed hypothesis. Reactive oxygen species (ROS) induced by many stimuli modifies LDL into oxidized LDL (oxLDL) in macrophages and vascular endothelial cells. oxLDL or ROS can activate the apoptotic pathway via activation of proapoptotic enzymes and the nuclear transcription factor κB (NF-κB) pathway via NF-κB inducible kinase (NIK) activation, which eventually results in the development and progression of atherosclerosis. Zinc might have an atheroprotective function by the following mechanisms: 1) inhibition of ROS generation via metallothionein (MT), superoxide dismutase (SOD), and inhibition of NADPH oxidase and 2) downregulation of atherosclerotic cytokines/molecules such as inflammatory cytokines, adhesion molecules, inducible nitric oxide synthase (iNOS), cyclooxygenase 2 (COX2), fibrinogen, and tissue factor (TF) through inhibition of NF-κB activation by A20-mediating TNF–receptor associated factor (TRAF) signaling and peroxisome proliferator–activated receptor α (PPAR-α)–mediating crosstalk signaling. The black arrows indicate upregulation; arrows with a broken line indicate downregulation or the inhibitory pathway. IKK, IκB kinase; MCP-1, macrophage chemoattractant protein 1; CRP, C-reactive protein; ICAM-1, intercellular adhesion molecule 1; VCAM-1, vascular cell adhesion molecule 1. Reproduced with permission from ().
